MNXR106059: Resistance-Nodulation-Cell Division (RND)

Reaction: hydrogencarbonate [side 1] + taurocholate [side 2] + S-glutathionyl-ethacrynic-acid [side 1] = hydrogencarbonate [side 2] + taurocholate [side 1] + S-glutathionyl-ethacrynic-acid [side 2]
Mass and charge balanced. Transport between compartments.
Compounds:
- hydrogencarbonate (MNXM1094693; chebi:17544), CHO3, charge -1, SMILES [H]OC(=O)[O-]
- taurocholate (MNXM1104296; chebi:36257), C26H44NO7S, charge -1, SMILES C[C@H](CCC(=O)NCCS(=O)(=O)[O-])[C@H]1CC[C@H]2[C@@H]3[C@H](O)C[C@@H]4C[C@H](O)CC[C@]4(C)[C@H]3C[C@H](O)[C@]12C
- S-glutathionyl-ethacrynic-acid (MNXM162248; biggM:HC02201), C23H27Cl2N3O9S, charge 0, SMILES C=C(CC)C(=O)C1=C(Cl)C(Cl)=C(OCC(=O)SC[C@H](NC(=O)CC[C@H](N)C(=O)O)C(=O)NCC(=O)O)C=C1
EC numbers: 2.A.60.1.14

The same reaction in each source database:
- BiGG r2162 (Resistance-Nodulation-Cell Division (RND)): Taurocholic acid C26H45NO7S [cytosol] + Bicarbonate [extracellular] + S-glutathionyl-ethacrynic-acid [extracellular] = Bicarbonate [cytosol] + Taurocholic acid C26H45NO7S [extracellular] + S-glutathionyl-ethacrynic-acid [cytosol]
